Relations of Homo sapiens LINC00457 in Comparative Toxicogenomics Database, through Pathway Commons

LINC00457 is affected by aflatoxin B1 [PMID 30157460].